Relations of Homo sapiens NDUFB11 in Comparative Toxicogenomics Database, through Pathway Commons
This database curates links between chemicals and genes. Its gene-to-gene pairs are inferred by rule, often only because both genes are linked to the same chemical, so the cited papers may not show a direct effect.

NDUFB11 has its expression controlled by PON1 [PMID 21673326].
NDUFB11 has its state changed by AQP7 [PMID 11972053, 32406909]; AQP9 [PMID 11972053, 19341753, 32406909]; AS3MT [PMID 28537708, 32406909]; CTSL [PMID 23968587, 32406909]; GSTO1 [PMID 16930657, 32406909]; HNRNPH1 [PMID 23246602]; PNP [PMID 12928150, 19248796, 32406909]; SLCO1B1 [PMID 16479312, 32406909].
NDUFB11 is affected by 17beta-estradiol [PMID 23019147]; 3',5'-cyclic AMP [PMID 17904600]; 4,4'-sulfonyldiphenol [PMID 31945527]; Arsenic [PMID 25304211]; Bisphenol B [PMID 34186270]; aristolochic acid A [PMID 33212167]; arsenite(3-) [PMID 32406909]; atrazine [PMID 22378314]; benzo[a]pyrene [PMID 27901495]; bisphenol A [PMID 34186270]; bisphenol F [PMID 34186270]; cadmium atom [PMID 35301059]; doxorubicin [PMID 29803840]; ethanol [PMID 29432896]; ivermectin [PMID 32959892]; ozone [PMID 35430440]; paracetamol [PMID 31059760]; perfluorooctanoic acid [PMID 26879310]; rotenone [PMID 23246602]; temozolomide [PMID 31758290]; valproic acid [PMID 29154799]; zalcitabine [PMID 17904600]; zidovudine [PMID 17904600].
NDUFB11 is in a complex with G3BP1.